4-pentylphenol
Homo sapiens, Comparative Toxicogenomics Database, MeSH C000614719

4-pentylphenol results in increased activity of protein:
- NR1I3 (PMID 28927721)
